A general scheme for the induction of gene expression through the Keap1-Nrf2-ARE signalling pathway (adapted from Kensler et al
Genetic mutations associated with lung cancer metastasis to the brain. Hashim M Aljohani, et al. Mutagenesis. 2018 Apr;33(2):137-145. PMC6454536, F1

A general scheme for the induction of gene expression through the Keap1-Nrf2-ARE signalling pathway (adapted from Kensler et al. ()). Nrf2-regulated genes are activated as a result of exposure to endogenous or exogenous molecules. This leads to disruption of Nrf2 interaction with Keap1 leading to stabilisation of Nrf2 protein and its nuclear accumulation. Nrf2 interacts with multiple partners in the nucleus allowing for transactivation of ARE-responsive genes. Induction of these genes results in resistance of cells to environmental stresses.

Candidate Homo sapiens genes, from OCR of the figure and alias matching: EP300, KEAP1, CUL3
